ATP + N-Acetylmuramate <=> ADP + N-Acetylmuramic acid 6-phosphate
KEGG reaction R13489

## Equation
ATP + N-Acetylmuramate <=> ADP + N-Acetylmuramic acid 6-phosphate

## Compounds
  ATP (C00002, C10H16N5O13P3)
  ADP (C00008, C10H15N5O10P2)
  N-Acetylmuramate (C02713, C11H19NO8)
  N-Acetylmuramic acid 6-phosphate (C16698, C11H20NO11P)

## Substrate-product pairs
  N-Acetylmuramate / N-Acetylmuramic acid 6-phosphate (RC00017)

## Pathways
  Amino sugar and nucleotide sugar metabolism (map00520)
  Metabolic pathways (map01100)

## Enzymes
  (EC 2.7.1.-)

## Orthologs
  N-acetylmuramate/N-acetylglucosamine kinase (murK, K28208)
